RHEA:59104: a di-trans,poly-cis-dolichyl beta-D-glucosyl phosphate + chenodeoxycholate = beta-D-glucosyl-(1->3)-O-chenodeoxycholate + a di-trans,poly-cis-dolichyl phosphate + H(+)

Left side:
- a di-trans,poly-cis-dolichyl beta-D-glucosyl phosphate: POLYMER:19502; formula C26H46O9P(C5H8)n-1, charge (-1)(0)n-1; polymer of CHEBI:57525
- chenodeoxycholate: CHEBI:36234; formula C24H39O4, charge -1; SMILES C[C@H](CCC(=O)[O-])[C@H]1CC[C@H]2[C@@H]3[C@H](O)C[C@@H]4C[C@H](O)CC[C@]4(C)[C@H]3CC[C@]12C
Right side:
- beta-D-glucosyl-(1->3)-O-chenodeoxycholate [chenodeoxycholate-3-O-β-D-glucoside(1−)]: CHEBI:142610; formula C30H49O9, charge -1; SMILES C[C@H](CCC(=O)[O-])[C@H]1CC[C@H]2[C@@H]3[C@H](O)C[C@@H]4C[C@H](O[C@@H]5O[C@H](CO)[C@@H](O)[C@H](O)[C@H]5O)CC[C@]4(C)[C@H]3CC[C@]12C
- a di-trans,poly-cis-dolichyl phosphate: POLYMER:19498; formula C20H35O4P(C5H8)n-1, charge (-2)(0)n-1; polymer of CHEBI:57683
- H(+) [hydron]: CHEBI:15378; formula H, charge 1; SMILES [H+]
Status: approved, chemically balanced.

Enzymes curated in Swiss-Prot (3 proteins, 3 organisms):
- Homo sapiens (Human): GBA2, Non-lysosomal glucosylceramidase (Q9HCG7; physiological direction left-to-right; experimental; PMID:9111029)
- Mus musculus (Mouse): Gba2, Non-lysosomal glucosylceramidase (Q69ZF3; physiological direction left-to-right; by similarity)
- Rattus norvegicus (Rat): Gba2, Non-lysosomal glucosylceramidase (Q5M868; physiological direction left-to-right; by similarity)

Literature: PMID:6239286, PMID:17080196
